MND1 (meiotic nuclear divisions 1 homolog (S. cerevisiae))
Signalling relations curated in SPIKE. Organism: Homo sapiens.

- Upstream: MYC activates (+) MND1 by transcription regulation. MYC putative target genes [Zeller 2006, PMID 17093053]